NOX4: innate immunity interactions
Curated in InnateDB. Organism: Homo sapiens.

- JUN physically associates with NOX4 promoter (physical association; NOX4 DNA). chromatin immunoprecipitation assay, fibroblast, lung cell line, PMID 24560583
- SMAD3 physically associates with NOX4 promoter (physical association; NOX4 DNA). chromatin immunoprecipitation assay, fibroblast, lung cell line, PMID 24560583